SynGO synapse annotation of Gria3
Organism: Rattus norvegicus
Type: Gene Ontology causal activity model
Rationale: GluR3 measured with western blot in presynaptic synaptosome fractions. 8/9/2017 Pim - Experiments involve quantification of plasma membrane/surface levels of receptors via biotinylation assay. - Based on the known transmembrane topology of the protein, the "integral component of ... membrane" term was chosen.. Experimental description: Slices 400 lm thick were prepared from cortex and hippocampi of adult Wistar rats

Annotated activities:
1. activity of Gria3 [cell fractionation, immunodetection assay, qualitative western immunoblotting: PMID 16903873]
   occurs in: postsynaptic membrane (part of cerebral cortex) [PMID 16903873]

Gene products: Gria3